# Cytochrome b (UniProt Q5ERT8, BMDBP01533)

Organism: Bos taurus
Type: enzyme
General function: Energy production and conversion
Specific function: Component of the ubiquinol-cytochrome c reductase complex (complex III or cytochrome b-c1 complex) that is part of the mitochondrial respiratory chain. The b-c1 complex mediates electron transfer from ubiquinol to cytochrome c. Contributes to the generation of a proton gradient across the mitochondrial membrane that is then used for ATP synthesis.

## Associated metabolites
Heme